CVT-6883
Type: synthetic organic

Targets:
- A1 receptor [ADORA1] (antagonist, selective; pKi 5.7; human; PMID 18321039)
- A2A receptor [ADORA2A] (antagonist, selective; pKi 5.5; human; PMID 18321039)
- A2B receptor [ADORA2B] (antagonist, selective; pKi 7.7; human; PMID 18321039)
- A3 receptor [ADORA3] (antagonist, selective; pKi 6.0; human; PMID 18321039)